Organism: Escherichia coli K-12
EC: 2.4.2.52

## Function
Involved in ATP binding. Catalyzes the formation of 2-(5''-triphosphoribosyl)-3'- dephosphocoenzyme-A, the precursor of the prosthetic group of the holo-acyl carrier protein (gamma chain) of citrate lyase, from ATP and dephospho-CoA.

## Reactions catalysed
Adenosine triphosphate + Hydrogen Ion + Dephospho-CoA => Adenine + 2'-(5-Triphosphoribosyl)-3'-dephospho-CoA

Enzyme or complex:  triphosphoribosyl-dephospho-CoA synthase (2-(5''-triphosphoribosyl)-3'-dephosphocoenzyme-A synthase, citG, UniProt P77231)